MNXR103941: RE3515

Reaction: methanethiol + acrylate = 3-(methylsulfanyl)propanoate
Mass and charge balanced.
Compounds:
- methanethiol (MNXM652; chebi:16007), CH4S, charge 0, SMILES [H]SC([H])([H])[H]
- acrylate (MNXM728199; chebi:37080), C3H3O2, charge -1, SMILES C=CC(=O)[O-]
- 3-(methylsulfanyl)propanoate (MNXM727957; chebi:49016), C4H7O2S, charge -1, SMILES CSCCC(=O)[O-]

The same reaction in each source database:
- BiGG RE3515C (RE3515): Methanethiol CH4S + Acrylic acid = H+ + 3-(methylthio)propionate
- VMH RE3515C: 3-(methylthio)propionate => Methanethiol + acrylate
